2,2,4-trimethyl-1,3-pentanediol diisobutyrate
Homo sapiens, Comparative Toxicogenomics Database, MeSH C001508

Interactions in context:
- 2,2,4-trimethyl-1,3-pentanediol diisobutyrate binds to and results in increased activity of ESR1 protein (PMID 27633901)
- 2,2,4-trimethyl-1,3-pentanediol diisobutyrate binds to and results in increased activity of ESR2 protein (PMID 27633901)
